Chan2004_TCell_receptor_activation (BioModels BIOMD0000000120)

Organism: cellular organisms
Publication: PMID 15255048
Annotated as: KEGG hsa04660, GO:0050856

The model reproduces Fig 3a of the paper. Please note that the authors mention that they used a value of 2 for n, n being the power in the positive feedback function for kinase autocatalysis, however the model here has n=1.95 because this results in a simulation that is identical to Fig 3a. The model was successfully tested on MathSBML.

Compartments: cell (size 1) GO:0005623

Species
- Inactive lck: symbol lck_inactive; initial 0; UniProt P06239 LCK
- Active lck: symbol lck_active; initial 0; UniProt P06239 LCK
- Inactive phosphatase: symbol phosphatase_inactive; initial 0.6; UniProt P29350 PTPN6
- Active phosphatase: symbol phosphatase_active; initial 0.6; UniProt P29350 PTPN6
- Total kinase: symbol lck_total; initial 0; UniProt P06239 LCK

Reactions
1. Kinase recruitment to T-cell receptor: (nothing) => Inactive lck
   rate = r_l
   GO:0042605
2. Kinase inactivation: Active lck => Inactive lck
   modifier: Active phosphatase (raises the rate)
   rate = n1 * lck_active * phosphatase_active
   EC 3.1.3.48, GO:0004725
3. Basal kinase activation: Inactive lck => Active lck
   rate = k1 * lck_inactive
   GO:0032147
4. Catalytic kinase activation: Inactive lck => Active lck
   rate = m1 * lck_active^n * lck_inactive
   GO:0032147
5. Inactive kinase diffusion: Inactive lck => (nothing)
   rate = d0 * lck_inactive
   GO:0050868
6. Active kinase diffusion: Active lck => (nothing)
   rate = d1 * lck_active
   GO:0050868
7. Basal phosphatase activation: Inactive phosphatase => Active phosphatase
   rate = k2 * phosphatase_inactive
   GO:0032516
8. Catalyzed phosphatase activation: Inactive phosphatase => Active phosphatase
   modifier: Active lck (raises the rate)
   rate = m2 * lck_active * phosphatase_inactive
   GO:0032516
9. Phosphatase inactivation: Active phosphatase => Inactive phosphatase
   rate = n2 * phosphatase_active
   GO:0032515
10. Active phosphatase diffusion: Active phosphatase => (nothing)
   rate = d2 * phosphatase_active

Rules and equations
- lck_total = lck_inactive + lck_active

Parameters
n1 = 1 per sec per item; k1 = 0.01 sec inv; m1 = 1; d0 = 0.15 sec inv; d1 = 0.15 sec inv; k2 = 0.01 sec inv; m2 = 1 per sec per item; n2 = 0.02 sec inv; d2 = 0 sec inv; n = 1.95; r_l = 0 items per time

Events
- Setting r(l) to 1 : when time >= 10, set r_l = 1
- Resetting r(l) to 0: when time >= 24, set r_l = 0